MNXR156157: Endotoxin Synthesis lipid A Structures

Reaction: 626.7 KDO 2 lipid A (MNXM1093281) + 50 KDO 2 lipid A with laurate (MNXM1093282) + 313.3 KDO 2 lipid A with 1 diphosphate (MNXM1093283) = 1000 alpha-Kdo-(2->4)-alpha-Kdo-(2->6)-lipid A (E. coli) (MNXM730505)
Not balanced or not checked.

The same reaction in each source database:
- BiGG EDTXS_core (Endotoxin Synthesis lipid A Structures): KDO(2)-lipid (A) = 0.6267 KDO 2  lipid  A  C110H196N2O39P2 + 0.05 KDO 2  lipid  A   with laurate C108H192N2O39P2 + 0.3133 KDO 2  lipid  A  with 1 diphosphate C110H196N2O42P3
